Signalling family: Adhesion by VCAM
Organism: Homo sapiens
Source: CellPhoneDB v5

Ligand -> receptor pairs (+ joins subunits):
- VCAM1 -> ITGB1+ITGA4 (ligand-receptor)
- VCAM1 -> ITGB7+ITGA4 (ligand-receptor)
- VCAM1 -> ITGB1+ITGA9 (ligand-receptor)
- VCAM1 -> ITGB2+ITGAD (ligand-receptor)

Ligand-side genes: VCAM1 (Vascular cell adhesion protein 1)
Receptor genes: ITGA4 (Integrin alpha-4); ITGA9 (Integrin alpha-9); ITGAD (Integrin alpha-D); ITGB1 (Integrin beta-1); ITGB2 (Integrin beta-2); ITGB7 (Integrin beta-7)